Reaction catalysed:
- (2R)-3-(3,4-dihydroxyphenyl)lactate + (E)-caffeoyl-CoA = (R)-rosmarinate + CoA
Rhea reactions: (2R)-3-(3,4-dihydroxyphenyl)lactate + (E)-caffeoyl-CoA = (R)-rosmarinate + CoA (RHEA:22344)

Swiss-Prot proteins (2 in 2 organisms):
- Coleus scutellarioides (Coleus) (Plectranthus scutellarioides): RAS (A0PDV5)
- Melissa officinalis (Lemon balm): RAS (G0LD36)

This is EC 2.3.1.140, rosmarinate synthase.
Class: Transferases (EC 2.-.-.-) > Acyltransferases (EC 2.3.-.-) > Transferring groups other than amino-acyl groups (EC 2.3.1.-)
Comments:
- Involved with EC 1.1.1.237 in the biosynthesis of rosmarinic acid.
- Characterized from the plant Melissa officinalis L. (lemon balm).
